LARS1: pathway-derived functional interactions
Reactome functional interaction network. Organism: Homo sapiens.

- LARS1 is acted on by [activation] KIT, KITLG.
- LARS1 is acted on by [catalysis] MAPK1, MAPK3.
- LARS1 is functionally linked, without direction, to [same complex] AIMP1, AIMP2, DARS1, EEF1E1, EPRS1, IARS1, KARS1, MARS1, QARS1, RARS1.